# GDP-4-dehydro-6-deoxy-D-mannose
KEGG compound C01222
Also called: GDP-4-dehydro-6-deoxy-D-talose; GDP-4-oxo-6-deoxy-D-mannose; GDP-4-dehydro-D-rhamnose; GDP-4-keto-6-deoxy-D-mannose; GDP-4-dehydro-alpha-D-rhamnose; GDP-4-dehydro-6-deoxy-alpha-D-mannose

[Properties]
Formula: C16H23N5O15P2
Exact mass: 587.0666
Mol weight: 587.33

[Reactions]
GDP-mannose <=> GDP-4-dehydro-6-deoxy-D-mannose + H2O (R00888, EC 4.2.1.47)
GDP-6-deoxy-D-talose + NAD+ <=> GDP-4-dehydro-6-deoxy-D-mannose + NADH + H+ (R03396, EC 1.1.1.135, 1.1.1.187)
GDP-6-deoxy-D-mannose + NAD+ <=> GDP-4-dehydro-6-deoxy-D-mannose + NADH + H+ (R03397, EC 1.1.1.187, 1.1.1.281)
GDP-6-deoxy-D-talose + NADP+ <=> GDP-4-dehydro-6-deoxy-D-mannose + NADPH + H+ (R03398, EC 1.1.1.135, 1.1.1.187)
GDP-6-deoxy-D-mannose + NADP+ <=> GDP-4-dehydro-6-deoxy-D-mannose + NADPH + H+ (R03399, EC 1.1.1.187, 1.1.1.281)
GDP-L-fucose + NADP+ <=> GDP-4-dehydro-6-deoxy-D-mannose + NADPH + H+ (R05692, EC 1.1.1.271)
GDP-4-dehydro-6-deoxy-D-mannose <=> GDP-4-keto-6-L-deoxygalactose (R07059, EC 1.1.1.271)
GDP-4-amino-4,6-dideoxy-alpha-D-mannose + 2-Oxoglutarate <=> GDP-4-dehydro-6-deoxy-D-mannose + L-Glutamate (R10460, EC 2.6.1.102)
GDP-4-dehydro-6-deoxy-D-mannose + L-Glutamate <=> GDP-4-dehydro-3,6-dideoxy-alpha-D-mannose + 2-Oxoglutarate + Ammonia (R11409, EC 4.2.1.168)

[Pathways]
Fructose and mannose metabolism (map00051)
O-Antigen nucleotide sugar biosynthesis (map00541)
Metabolic pathways (map01100)
Biosynthesis of nucleotide sugars (map01250)

[Modules]
GDP-D-Rha4N biosynthesis, Fru-6P => GDP-D-Rha4N (M01006)
GDP-L-Fuc biosynthesis, GDP-Man => GDP-L-Fuc (M01016)
GDP-L-Col biosynthesis, GDP-Man => GDP-L-Col (M01017)
GDP-D-Rha biosynthesis, GDP-Man => GDP-D-Rha (M01018)
GDP-6-deoxy-Tal biosynthesis, GDP-Man => GDP-6-deoxy-Tal (M01019)
GDP-D-Rha4NAc biosynthesis, GDP-Man => GDP-D-Rha4N => GDP-D-Rha4NAc (M01020)
GDP-D-Rha4NFormyl biosynthesis, GDP-Man => GDP-D-Rha4N => GDP-D-Rha4NFormyl (M01034)

[Cross-references]
PubChem: 4444
ChEBI: 16955
KNApSAcK: C00007244
PDB-CCD: F7E[PDBj]
J-GLOBAL: J945.361J
